Ligand: Tctn1
Organism: Mus musculus
Protein name: Tectonic-1

Receptors in cell-cell communication lists:
Tmem67 (Meckelin): listed by Baccin 2020, Cain 2020, CellTalkDB, LIANA mouse consensus, Skelly 2018; secreted ligand; curators' verdict: not expressed; PMID 21725307